MNXR134729: reaction in the MetaNetX namespace

Reaction: CO2 + tetracenomycin D1 = 2 H(+) + tetracenomycin D3
Mass and charge balanced.

The same reaction in each source database:
- ModelSEED rxn04542: H+ + Tetracenomycin D3 = CO2 + Tetracenomycin D1
